Reaction: Bisphenol A + NADH + H+ + Oxygen <=> 1,2-Bis(4-hydroxyphenyl)-2-propanol + NAD+ + H2O
KEGG reaction R06883

## Equation
Bisphenol A + NADH + H+ + Oxygen <=> 1,2-Bis(4-hydroxyphenyl)-2-propanol + NAD+ + H2O

## Compounds
  H2O (C00001, H2O)
  NAD+ (C00003, C21H28N7O14P2)
  NADH (C00004, C21H29N7O14P2)
  Oxygen (C00007, O2)
  H+ (C00080, H)
  Bisphenol A (C13624, C15H16O2)
  1,2-Bis(4-hydroxyphenyl)-2-propanol (C13629, C15H16O3)

## Substrate-product pairs
  NAD+ / NADH (RC00001)
  Bisphenol A / 1,2-Bis(4-hydroxyphenyl)-2-propanol (RC01692)

## Pathways
  Bisphenol degradation (map00363)
  Metabolic pathways (map01100)
  Microbial metabolism in diverse environments (map01120)

## Enzymes
  (EC 1.14.-.-)

## Comment
  bisphenol A hydroxylase B
